BHLHE41 (basic helix-loop-helix family member e41)
Homo sapiens, CollecTRI

Content: signed transcription factor to target gene interactions collected from curated and text-mined resources

Activated targets (5):
- IL5 (interleukin 5): GEREDB; PMID 19881507
- IL13 (interleukin 13): GEREDB; PMID 19881507
- BRCA1 (BRCA1 DNA repair associated): ExTRI, NTNU curated; PMID 20006609
- IL4 (interleukin 4): ExTRI, GEREDB; PMID 19881507
- IL2RA (interleukin 2 receptor subunit alpha): GEREDB; PMID 19880450

Repressed targets (9):
- BHLHE40 (basic helix-loop-helix family member e40): ExTRI, SIGNOR; PMID 14672706, 17487425
- SREBF1 (sterol regulatory element binding transcription factor 1): ExTRI, GEREDB, NTNU curated; PMID 18838394
- NR1D1 (nuclear receptor subfamily 1 group D member 1): GEREDB; PMID 18342625
- DBP (D-box binding PAR bZIP transcription factor): ExTRI, GEREDB; PMID 14672706, 15066123
- VDR (vitamin D receptor): GEREDB; PMID 19786558
- VEGFA (vascular endothelial growth factor A): ExTRI, GEREDB, NTNU curated; PMID 18233956
- MLH1 (mutL homolog 1): ExTRI, GEREDB, TRRUST; PMID 18345027, 24165159
- CCND1 (cyclin D1): ExTRI, TRRUST; PMID 15448136, 18223678, 20821348
- NR1H4 (nuclear receptor subfamily 1 group H member 4): GEREDB; PMID 19786558

Targets with no sign in the literature, counted as activated by default (15):
- CYP7A1 (cytochrome P450 family 7 subfamily A member 1): ExTRI, NTNU curated; PMID 15066123, 17660447
- MYOD1 (myogenic differentiation 1): ExTRI; PMID 12657651
- CYP51A1 (cytochrome P450 family 51 subfamily A member 1): ExTRI; PMID 15066123
- CLOCK (clock circadian regulator): ExTRI; PMID 12397359
- SDC1 (syndecan 1): ExTRI; PMID 16623766
- BMAL1 (basic helix-loop-helix ARNT like 1): ExTRI; PMID 12397359
- GADD45A (growth arrest and DNA damage inducible alpha): ExTRI; PMID 20006609
- CYP2D6 (cytochrome P450 family 2 subfamily D member 6 (gene/pseudogene)): ExTRI; PMID 22355045
- MYH14 (myosin heavy chain 14): ExTRI, NTNU curated; PMID 15448136
- CENPX (centromere protein X): ExTRI; PMID 12657651
- SNAI2 (snail family transcriptional repressor 2): ExTRI, NTNU curated; PMID 22735690
- PER1 (period circadian regulator 1): ExTRI, GEREDB, GOA; PMID 12397359, 15147242, 15193144
- PMS2 (PMS1 homolog 2, mismatch repair system component): ExTRI; PMID 18345027
- BHLHE41 (basic helix-loop-helix family member e41): ExTRI; PMID 15147242, 24165159
- MYOG (myogenin): ExTRI; PMID 23087213
